Category: Spinocerebellar Ataxia Type 4
Organism: Homo sapiens
Source: DisGeNet, disease

Members (35):
1. AFG3L2, ANO10, ATXN1, ATXN1L, ATXN2, ATXN7, CACNA1A, CACNA1G, CCDC88C, CIC, CWF19L1, ELOVL5, FOXC1, GFI1, GRID2, GRM1, MME, NOP56, PLEKHG4, PPP2R2B, PRKCG, RBM17, RUBCN, SCYL1, SNX14, SPTBN2, STUB1, SYT14, TDP2, TGM6, TRPC3, TTBK2, UBA5, VWA3B, WWOX